Chd9 mouse PMID:29665362
Organism: Mus musculus
Type: Gene Ontology causal activity model

Activities in causal order:
1. activity of Chd9 [PMID 29665362]
   is causally upstream of or within step 2 (chromatin organization) [PMID 29665362]
2. chromatin organization
   occurs in: oocyte [PMID 29665362]

Gene products: Chd9